# nischarin
KEGG ortholog K24095
Symbol: NISCH

## Functional classification
* KEGG Orthology (KO) > Brite Hierarchies > Protein families: signaling and cellular processes > Domain-containing proteins not elsewhere classified
* Domain-containing proteins not elsewhere classified > Phox homology (PX) domain-containing proteins > Other PX domain-containing proteins

## Genes in model organisms
* Homo sapiens (human): NISCH
* Mus musculus (house mouse): Nisch
* Drosophila melanogaster (fruit fly): CG11807
* Caenorhabditis elegans (nematode): nish-1
* Danio rerio (zebrafish): nisch

## References
* Piletz JE et al. Imidazoline receptor antisera-selected (IRAS) cDNA: cloning and characterization. DNA Cell Biol 19:319-29 (2000) doi:10.1089/10445490050043290
